Organism: Bos taurus
Type: enzyme
General function: Involved in GTPase activity
Specific function: Guanine nucleotide-binding proteins (G proteins) are involved as a modulator or transducer in various transmembrane signaling systems. The beta and gamma chains are required for the GTPase activity, for replacement of GDP by GTP, and for G protein-effector interaction.

Associated metabolites
Guanine

Protein: Guanine nucleotide-binding protein G(I)/G(S)/G(T) subunit beta-2 (gene GNB2, UniProt P11017, BMDBP02190)